MNXR182067: quinone reductase

Reaction: H(+) (MNXM1) + 6-decylubiquinone (MNXM4414) + NADPH (MNXM738702) = 6-decylubiquinol (MNXM4413) + NADP(+) (MNXM5)
Mass and charge balanced.
Compounds:
- H(+) (MNXM1; mnx:PROTON), H, charge 1, SMILES [H+]
- 6-decylubiquinone (MNXM4414; chebi:52020), C19H30O4, charge 0, SMILES CCCCCCCCCCC1=C(C)C(=O)C(OC)=C(OC)C1=O
- NADPH (MNXM738702; chebi:57783), C21H26N7O17P3, charge -4, SMILES NC(=O)C1=CN([C@@H]2O[C@H](COP(=O)([O-])OP(=O)([O-])OC[C@H]3O[C@@H](N4C=NC5=C4N=CN=C5N)[C@H](OP(=O)([O-])[O-])[C@@H]3O)[C@@H](O)[C@H]2O)C=CC1
- 6-decylubiquinol (MNXM4413; chebi:52021), C19H32O4, charge 0, SMILES CCCCCCCCCCC1=C(C)C(O)=C(OC)C(OC)=C1O
- NADP(+) (MNXM5; chebi:58349), C21H25N7O17P3, charge -3, SMILES NC(=O)C1=CC=C[N+]([C@@H]2O[C@H](COP(=O)([O-])OP(=O)([O-])OC[C@H]3O[C@@H](N4C=NC5=C4N=CN=C5N)[C@H](OP(=O)([O-])[O-])[C@@H]3O)[C@@H](O)[C@H]2O)=C1
EC numbers: 1.6.5.2 (NAD(P)H dehydrogenase (quinone))

The same reaction in each source database:
- ModelSEED rxn36828 (quinone reductase; DT-diaphorase; NAD(P)H dehydrogenase; NAD(P)H dehydrogenase (quinone); NAD(P)H menadione reductase; NAD(P)H-quinone dehydrogenase; NAD(P)H-quinone oxidoreductase; NAD(P)H2 dehydrogenase (quinone); NAD(P)H: (quinone-acceptor)oxidoreductase; NAD(P)H: menadione oxidoreductase; NAD(P)H:(quinone-acceptor) oxidoreductase; NAD(P)H:quinone oxidoreductase; NADH-menadione reductase; NQO1; NQOR-RXN.c.metaexp.CPD-7248_CPD-7249_NADP_NADPH; QR1; dehydrogenase, reduced nicotinamide adenine dinucleotide (phosphate, quinone); diaphorase; flavoprotein NAD(P)H-quinone reductase; menadione oxidoreductase; menadione reductase; naphthoquinone reductase; p-benzoquinone reductase; phylloquinone reductase; reduced NAD(P)H dehydrogenase; reduced nicotinamide-adenine dinucleotide (phosphate) dehydrogenase; viologen accepting pyridine nucleotide oxidoreductase; vitamin K reductase; vitamin-K reductase): NADPH + H+ + Decylubiquinone = NADP + Decylubiquinol
- ModelSEED rxn36906 (quinone reductase; DT-diaphorase; NAD(P)H dehydrogenase; NAD(P)H dehydrogenase (quinone); NAD(P)H menadione reductase; NAD(P)H-quinone dehydrogenase; NAD(P)H-quinone oxidoreductase; NAD(P)H2 dehydrogenase (quinone); NAD(P)H: (quinone-acceptor)oxidoreductase; NAD(P)H: menadione oxidoreductase; NAD(P)H:(quinone-acceptor) oxidoreductase; NAD(P)H:quinone oxidoreductase; NADH-menadione reductase; NQO1; NQOR-RXN.d.metaexp.CPD-7248_CPD-7249_NADP_NADPH; QR1; dehydrogenase, reduced nicotinamide adenine dinucleotide (phosphate, quinone); diaphorase; flavoprotein NAD(P)H-quinone reductase; menadione oxidoreductase; menadione reductase; naphthoquinone reductase; p-benzoquinone reductase; phylloquinone reductase; reduced NAD(P)H dehydrogenase; reduced nicotinamide-adenine dinucleotide (phosphate) dehydrogenase; viologen accepting pyridine nucleotide oxidoreductase; vitamin K reductase; vitamin-K reductase): NADPH + H+ + Decylubiquinone = NADP + Decylubiquinol
